MNXR185858: reaction in the MetaNetX namespace

Reaction: 2 a reduced two electron carrier (MNXM36) + (2S)-2-[(E)-[(2S)-2-amino-3-(4-hydroxyphenyl)propylidene]amino]-3-(4-hydroxyphenyl)propanal (MNXM819147) = (S,S)-2,5-di-(p-hydroxybenzyl)piperazine (MNXM748146) + 2 Acceptor (MNXM8975) + H2O (WATER)
Not balanced or not checked.
Compounds:
- a reduced two electron carrier (MNXM36; metacycM:Donor-H2), H4*, charge 0, SMILES [H][*]([H])([H])[H]
- (2S)-2-[(E)-[(2S)-2-amino-3-(4-hydroxyphenyl)propylidene]amino]-3-(4-hydroxyphenyl)propanal (MNXM819147; metacycM:CPD-21530), C18H21N2O3, charge 1, SMILES [NH3+][C@H](/C=N/[C@H](C=O)CC1=CC=C(O)C=C1)CC1=CC=C(O)C=C1
- (S,S)-2,5-di-(p-hydroxybenzyl)piperazine (MNXM748146; chebi:145882), C18H23N2O2, charge 1, SMILES OC1=CC=C(C[C@H]2C[NH2+][C@@H](CC3=CC=C(O)C=C3)CN2)C=C1
- Acceptor (MNXM8975; keggC:C00028)
- H2O (WATER; mnx:WATER), H2O, charge 0, SMILES [H]O[H]

The same reaction in each source database:
- MetaCyc RXN-19918: (2S)-2-[(E)-[(2S)-2-amino-3-(4-hydroxyphenyl)propylidene]amino]-3-(4-hydroxyphenyl)propanal + 2 a reduced two electron carrier => 4-{[(2S,5S)-5-[(4-hydroxyphenyl)methyl] piperazin-2-yl]methyl}phenol + H2O + 2 an oxidized electron carrier
- ModelSEED rxn44661: 2 Donor-H2 + (2S)-2-[(E)-[(2S)-2-amino-3-(4-hydroxyphenyl)propylidene]amino]-3-(4-hydroxyphenyl)propanal = H2O + 2 Acceptor + 4-{[(2S,5S)-5-[(4-hydroxyphenyl)methyl] piperazin-2-yl]methyl}phenol
